Pathway figure: Profiling of Host Cell Response to Successive Canine Parvovirus Infection Based on Kinetic Proteomic Change Identification
Paper: Profiling of Host Cell Response to Successive Canine Parvovirus Infection Based on Kinetic Proteomic Change Identification. Hang Zhao, et al. Sci Rep. 2016;6:29560. PMC4942776, F6
Text mining of the figure suggests these Homo sapiens genes: SAE1, SUMO2, AMFR, CFTR

Caption: This pathway was enriched among the 615 DEPs, with a p-value of 9.398 E-06. The expression trends of eight DEPs are shown in the corresponding graphs. The y-axis shows the relative abundance of each protein, and the abundance was calculated by the log2 (fold-change ratio) of each time point.
